Organism: Mus musculus
Source: CORUM 5.0

Subunits:
- Pcdha4
- Pcdhga3

Complex: Pcdhga1-Pcdhga3 complex